Caption: Model of GDC potentiation of PTX-induced apoptosis. Paclitaxel treatment induces apoptosis but is accompanied by activation of the protective hedgehog pathway. Hedgehog induces phosphorylation of Akt (Ser473), which in turn phosphorylates Bax at Ser184. Phosphorylated Bax is unable to translocate to mitochondria. Thus, hedgehog-mediated Bax phosphorylation renders EGFR WT NSCLC cells resistant to paclitaxel-induced apoptosis. GDC-0449 attenuates hedgehog signaling activation, potentiating paclitaxel-induced apoptosis.
Paper: Hedgehog Suppresses Paclitaxel Sensitivity by Regulating Akt-Mediated Phosphorylation of Bax in EGFR Wild-Type Non-Small Cell Lung Cancer Cells. Yun-Chieh Tu, et al. Front Pharmacol. 2022;13:815308. PMC8894848, F6
Pathway figure: Hedgehog Suppresses Paclitaxel Sensitivity by Regulating Akt-Mediated Phosphorylation of Bax in EGFR Wild-Type Non-Small Cell Lung Cancer Cells
